RHEA:82687: dTMP + CTP = CDP + dTDP

Left side:
- dTMP [dTMP(2−)]: CHEBI:63528; formula C10H13N2O8P, charge -2; SMILES Cc1cn([C@H]2C[C@H](O)[C@@H](COP(=O)([O-])[O-])O2)c(=O)[nH]c1=O
- CTP [CTP(4−)]: CHEBI:37563; formula C9H12N3O14P3, charge -4; SMILES Nc1ccn([C@@H]2O[C@H](COP(=O)([O-])OP(=O)([O-])OP(=O)([O-])[O-])[C@@H](O)[C@H]2O)c(=O)n1
Right side:
- CDP [CDP(3−)]: CHEBI:58069; formula C9H12N3O11P2, charge -3; SMILES Nc1ccn([C@@H]2O[C@H](COP(=O)([O-])OP(=O)([O-])[O-])[C@@H](O)[C@H]2O)c(=O)n1
- dTDP [dTDP(3−)]: CHEBI:58369; formula C10H13N2O11P2, charge -3; SMILES Cc1cn([C@H]2C[C@H](O)[C@@H](COP(=O)([O-])OP(=O)([O-])[O-])O2)c(=O)[nH]c1=O
Reaction SMILES (left to right): CC1=CN([C@H]2C[C@H](O)[C@@H](COP(=O)([O-])[O-])O2)C(=O)NC1=O.NC1=NC(=O)N([C@@H]2O[C@H](COP(=O)([O-])OP(=O)([O-])OP(=O)([O-])[O-])[C@@H](O)[C@H]2O)C=C1>>NC1=NC(=O)N([C@@H]2O[C@H](COP(=O)([O-])OP(=O)([O-])[O-])[C@@H](O)[C@H]2O)C=C1.CC1=CN([C@H]2C[C@H](O)[C@@H](COP(=O)([O-])OP(=O)([O-])[O-])O2)C(=O)NC1=O
Status: approved, chemically balanced.

Literature: PMID:38518117
